Regulon: ZCF39 regulon
Species: Candida albicans SC5314
Database: YEASTRACT+
Systematic name: CR_10070C_A
Product: Zcf39p
Targets: 105 genes: 0 with DNA binding evidence, 105 with expression evidence, 0 with both
Sign: positive means that the factor raises the gene's expression

lacZ - wt vs TF mutant (indirect evidence; PMID 17433645). Strain SC5314. Condition: YPD growth, 37.C. Genes negatively regulated (1):
FRE7

Microarray analysis - wt vs TF mutant (indirect evidence; PMID 22359502). Strain SC5314. Condition: Spider medium. Genes negatively regulated (10):
ACE2, C1_12910W_A, CSA2, HYR1, PGA13, PGA19, PGA23, PGA45, RBT1, SAP6

Microarray analysis - wt vs TF mutant (indirect evidence; PMID 22359502). Strain SC5314. Condition: Spider medium. Genes positively regulated (7):
HGT12, IFF3, MDR1, PGA10, PGA31, SAP3, UEC1

Microarray analysis - WT vs TF Deletion (indirect evidence; PMID 22359502). Strain DAY185. Condition: Grown from overnight YPD cultures and inoculated into 50 ml Spider medium at OD 0.2 for 8 hours at 37°C with 220-rpm agitation. Transcription factor gene deletion. Genes positively regulated (42):
ADH1, ADH5, AGP2, ALS4, ALS6, AOX1, C1_08610C_A, CWP419, C3_01540W_A, C3_06860C_A, C4_01710C_A, C5_03510C_A, CAP1, CRZ1, CRZ2, CR_01440C_A, DAK2, EFG1, ERG6, FLO8, GLK1, HTA2, MAE1, NRG1, PFK2,
PGA14, PGA38, PGA53, PIL1, PMT1, RBT5, RHR2, SAP9, SKO1, SMF3, SSK1, STP4, TPO3, TUP1, TYE7, YAK1, YHB1

Microarray analysis - WT vs TF Deletion (indirect evidence; PMID 22359502). Strain DAY185. Condition: Grown from overnight YPD cultures and inoculated into 50 ml Spider medium at OD 0.2 for 8 hours at 37°C with 220-rpm agitation. Transcription factor gene deletion. Genes negatively regulated (45):
ARO8, ARO9, C2_08990C_A, C4_00860C_A, C4_03130W_A, C5_00040C_A, C6_00080C_A, CIT1, CNB1, DDR48, EAP1, ECE1, ECM331, ERG11, EXG2, FAV2, FDH1, FGR6-4, GCN4, GPD1, GPI19, HWP1, IFF6, IHD1, KRE1,
MET10, PES1, PGA17, PGA34, PGA52, PGA54, PGA55, PIN3, PIR1, PMT4, RBD1, RCT1, RNR22, SAP5, TOR1, TPK2, UCF1, UTR2, VPS28, ZSF1
